Glycan: (Gal)4 (GlcNAc)6 (LFuc)1 (Man)3
KEGG glycan G11901

[Properties]
Mass: 2518.3
Composition: (Gal)4 (GlcNAc)6 (LFuc)1 (Man)3

[Cross-references]
CCSD
GlyTouCan: G94809SW
JCGGDB: JCGG-STR015739
